DNAJA2: innate immunity interactions
Curated in InnateDB. Organism: Homo sapiens.

RNF2 interacts with DNAJA2 (physical association). anti bait coimmunoprecipitation, epithelial cell, prostate gland, PMID 24457600; affinity chromatography technology, PMID 24457600
SMAD2 interacts with DNAJA2 (physical association). tandem affinity purification, keratinocyte, keratinocyte cell line, PMID 18729074; affinity chromatography technology, PMID 18729074
SMAD3 interacts with DNAJA2 (physical association). tandem affinity purification, keratinocyte, keratinocyte cell line, PMID 18729074; affinity chromatography technology, PMID 18729074